A lipid-related gene of Rattus norvegicus (LIPID MAPS Proteome Database).

EC Number: 2.5.1.39
Catalytic Activity: A polyprenyl diphosphate + 4-hydroxybenzoate = diphosphate + a 4-hydroxy-3-polyprenylbenzoate.
Function: Catalyzes the prenylation of para-hydroxybenzoate (PHB) with an all-trans polyprenyl group. Mediates the second step in the final reaction sequence of coenzyme Q (CoQ) biosynthesis, which is the condensation of the polyisoprenoid side chain with PHB (By similarity)
Pathway: Cofactor biosynthesis; ubiquinone biosynthesis.
Similarity: Belongs to the UbiA prenyltransferase family
Subcellular Location: Mitochondrion membrane ; Multi- pass membrane protein .
KEGG pathways: Metabolic pathways; Ubiquinone and other terpenoid-quinone biosynthesis; Ubiquinone biosynthesis, eukaryotes, 4-hydroxybenzoate => ubiquinone
GO function: 4-hydroxybenzoate decaprenyltransferase activity (IEA); 4-hydroxybenzoate nonaprenyltransferase activity (IEA)
GO process: isoprenoid biosynthetic process (IEA); ubiquinone biosynthetic process (IEA)
GO component: integral component of membrane (IEA); mitochondrion (IEA)
Domains: 4-hydroxybenzoate polyprenyl transferase; UbiA prenyltransferase family

This is Coq2, coenzyme Q2 4-hydroxybenzoate polyprenyltransferase (Rattus norvegicus).